Caption: PPAR-γ agonist inhibits JAK-STAT signaling pathway activations through molecules such as IL6/IL10, thereby inhibiting p63 protein expressions in CSCs. We previously showed that PPAR-γ agonists target and inhibit CSC proliferation by downregulating the phosphorylation of the JAK-STATs pathway and p63 protein expressions, etc. (↓=downregulated, ↑=upregulated).
Paper: STAT3 and p63 in the Regulation of Cancer Stemness. Shixiong Wei, et al. Front Genet. 2022;13:909251. PMC9428145, F4
Pathway figure: STAT3 and p63 in the Regulation of Cancer Stemness
